Metabolic pathway of 3,4-dihydroxy--phenylalanine (-DOPA)
Microdialysis with radiometric monitoring of -[β-11C]DOPA to assess dopaminergic metabolism: effect of inhibitors of -amino acid decarboxylase, monoamine oxidase, and catechol-O-methyltransferase on rat striatal dialysate. Maki Okada, et al. J Cereb Blood Flow Metab. 2011 Jan;31(1):124-131. PMC3049477, Figure 1

Metabolic pathway of 3,4-dihydroxy--phenylalanine (-DOPA). AADC, -amino acid decarboxylase; COMT, catechol-O-methyltransferase; DA, dopamine; DOPAC, 3,4-dihydroxyphenylacetic acid; HVA, homovanillic acid; MAO, monoamine oxidase; 3-MT, 3-methoxytyramine; 3-OMD, -3-O-methyl-DOPA.

Candidate Homo sapiens genes, from OCR of the figure and alias matching: DDC, COMT
